MNXR166187: phycoerythrobilin:ferredoxin oxidoreductase

Reaction: reduced 2[4Fe-4S]-[ferredoxin] + 15,16-dihydrobiliverdin = oxidized 2[4Fe-4S]-[ferredoxin] + (3Z)-phycoerythrobilin
Not balanced or not checked.
EC numbers: 1.3.7.3 (phycoerythrobilin:ferredoxin oxidoreductase)

The same reaction in each source database:
- Rhea 22092: (3Z)-phycoerythrobilin + oxidized 2[4Fe-4S]-[ferredoxin] = 15,16-dihydrobiliverdin + reduced 2[4Fe-4S]-[ferredoxin] + 2 H(+)
